Curated chemical-gene interactions, Comparative Toxicogenomics Database
Organism: Chlorocebus aethiops

Effects on cell and tissue processes:
- the compound affects ATP metabolic process, in COS Cells (PMID 32949729)
- [the compound affects ATP metabolic process] which results in decreased abundance of Adenosine Triphosphate, in COS Cells (PMID 32949729)
- the compound results in increased negative regulation of cell population proliferation, in COS Cells (PMID 32949729)

Compound: Disulfiram (MeSH D004221)
